GPER function in breast cancer
Decoding estrogen receptor and GPER biology: structural insights and therapeutic advances in ERα−positive breast cancer. Taniya Saha, et al. Front Oncol. 2025;15(NA). PMC12241097, F3

Overview of GPER function in breast cancer. (A) GPER is predominantly localized to the plasma membrane, featuring seven transmembrane helical domains, a ligand-binding pocket (LBP), and a G protein binding site. Upon interaction with estrogen or an agonist in its LBP, GPER activates a stimulatory G protein α−subunit (Gαs), leading to GPER activation. In contrast, interaction with antagonists triggers an inhibitory G protein α−subunit (Gαi), resulting in the inactivation of GPER. (B) Distribution of breast cancer based on the presence of ER and GPER in biopsy specimens. (C) Principal molecular pathways mediated by GPER in breast cancer. 17β−estradiol (E2), selective agonists such as G-1, SERMs, and SERDs activate GPER (1). GPER, in turn, activates heterotrimeric G proteins (2), triggering multiple downstream signaling cascades, including calcium mobilization from intra-cellular stores, activation of YAP-TAZ transcription factors via Rho/ROCK pathways (3), activation of Adenylyl cyclase-cAMP-PKA pathway (4), and activation of matrix metalloproteinases (MMPs) that cleave pro-heparin-binding epidermal growth factor (pro-HB-EGF) to release free HB-EGF, leading to EGFR trans-activation (5). This, in turn, activates MAPK (ERK1/2), Akt, and other signaling pathways. Activation of MAPK and Akt regulates gene transcription, including FOXO3 phosphorylation and degradation (6). In contrast, in the classical ER signaling, E2 binds to cytosolic or nuclear ERs (7), inducing receptor dimerization and binding to the promoter of ER-target genes (8). Additionally, activated ERs modulate the activity of other transcription factors (TFs) through protein-protein interactions (9)

Text mining of the figure suggests these Homo sapiens genes: SRC, EGF, TF, FOXO3, MTOR
